FFAR4 (Homo sapiens): relations recorded in Comparative Toxicogenomics Database
This database curates links between chemicals and genes. Its gene-to-gene pairs are inferred by rule, often only because both genes are linked to the same chemical, so the cited papers may not show a direct effect.

FFAR4 is affected by CGP 52608 [PMID 28238834]; N(alpha)-methyl-L-tryptophan [PMID 31054353]; all-trans-retinoic acid [PMID 33167477]; benzo[a]pyrene [PMID 27901495]; benzo[e]pyrene [PMID 30157460]; bisphenol F [PMID 31601247]; endocannabinoid [PMID 30102254]; methapyrilene [PMID 30157460]; silicon dioxide [PMID 25895662]; sodium arsenite [PMID 34032870].
FFAR4 is in a complex with RORA.